Jejucarboside A biosynthetic gene cluster from Streptomyces sp. JJC13 (MIBiG BGC0003070)

Organism: Streptomyces sp. JJC13 (NCBI taxon 1931)
Biosynthetic class: PKS, Type I (ketide length 9)
Locus: OP035811. Evidence linking the locus to the compound: Correlation of genomic and metabolomic data [doi:10.1021/acs.orglett.2c02934]
Annotation: completeness unknown, quality high, entry pending.

Compounds
- Jejucarboside A: C23H26ClNO8, 443.1580 Da; class Polycyclic polyketide; moieties enediyne; SMILES C=CC1=CC=C([C@@]([H])(O)[C@]2(O[C@@]3([H])[C@]([H])(O)[C@@](O)(C)[C@@]([H])(NC)[C@@]([H])(C)O3)C4=C[C@@]5([H])[C@]2([H])OC(O5)=O)C4=C1Cl; bioactivity: anticancer; structure evidence: NMR [doi:10.1039/d0ra06099b]; MS/MS [doi:10.1021/acs.orglett.2c02934]; Mass spectrometry [doi:10.1021/acs.orglett.2c02934]

Genes, in cluster order
- UYM33795.1: IS4 family transposase
- UYM33796.1: IS4 family transposase
- jjcE11 (UYM33797.1): TIGR03084 family metal-binding protein
- jjcF (UYM33798.1): epoxide hydrolase. predicted role: biosynthetic, additional; domains PF00561, Abhydrolase_6
- jjcA5 (UYM33799.1): N-methyltransferase. predicted role: biosynthetic, additional; domain order oMT
- jjcD2 (UYM33800.1): FAD-dependent monooxygenase. predicted role: biosynthetic, additional
- UYM33801.1: hypothetical protein
- jjcA6 (UYM33802.1): glycosyltransferase. predicted role: biosynthetic, additional; domains MGT
- jjcA4 (UYM33803.1): DegT/DnrJ/EryC1/StrS family aminotransferase. predicted role: biosynthetic, additional; domain order Aminotran_5
- UYM33804.1: winged helix-turn-helix domain-containing protein. predicted role: regulatory
- jjcB (UYM33805.1): MFS transporter. predicted role: transport
- jjcL (UYM33806.1): acyl-CoA dehydrogenase family protein. predicted role: biosynthetic, additional; domains Acyl-CoA_dh_N
- jjcA1 (UYM33807.1): glucose-1-phosphate thymidylyltransferase. predicted role: biosynthetic, additional; domains NTP_transf_3
- jjcA3 (UYM33808.1): C-methyltransferase
- jjcE9 (UYM33809.1): GMC family oxidoreductase
- jjcR (UYM33810.1): AraC family transcriptional regulator. predicted role: regulatory
- jjcJ (UYM33811.1): SgcJ/EcaC family oxidoreductase
- jjcE10 (UYM33812.1): acyl-CoA thioesterase
- UYM33813.1: hypothetical protein
- jjcE2 (UYM33814.1): DUF1702 family protein
- jjcE3 (UYM33815.1): DUF1702 family protein
- jjcE4 (UYM33816.1): CRTAC1 family protein
- jjcE5 (UYM33817.1): enediyne biosynthesis protein
- jjcE (UYM33818.1): polyketide synthase. predicted role: biosynthetic; domain order PKS_KS(Enediyne-KS) - PKS_AT - PKS_KR - PKS_DH
- jjcE6 (UYM33819.1): oxidoreductase. predicted role: biosynthetic, additional
- jjcE7 (UYM33820.1): P450 hydroxylase. predicted role: biosynthetic, additional; domains p450
- UYM33821.1: hypothetical protein
- jjcM (UYM33822.1): carboxymuconolactone decarboxylase family protein
- jjcN (UYM33823.1): oxidoreductase. predicted role: biosynthetic, additional; domain order PKS_KR
- jjcO (UYM33824.1): carboxymuconolactone decarboxylase family protein
- UYM33825.1: transposase
- UYM33826.1: DUF899 domain-containing protein

References: doi:10.1021/acs.orglett.2c02934, doi:10.1039/d0ra06099b